MNXR158344: Palmitoyl Coenzyme A Hydrolase

Reaction: (9Z,12Z,15Z,18Z)-tetracosatetraenoyl-CoA + H2O = tetracosatetraenoic acid n-6 + CoA
Mass and charge balanced.
Compounds:
- (9Z,12Z,15Z,18Z)-tetracosatetraenoyl-CoA (MNXM1104014; chebi:74087), C45H70N7O17P3S, charge -4, SMILES CCCCC/C=C\C/C=C\C/C=C\C/C=C\CCCCCCCC(=O)SCCNC(=O)CCNC(=O)[C@H](O)C(C)(C)COP(=O)([O-])OP(=O)([O-])OC[C@H]1O[C@@H](N2C=NC3=C2N=CN=C3N)[C@H](O)[C@@H]1OP(=O)([O-])[O-]
- H2O (WATER; mnx:WATER), H2O, charge 0, SMILES [H]O[H]
- tetracosatetraenoic acid n-6 (MNXM12999; chebi:187924), C24H40O2, charge 0, SMILES CCCCCCCCCCCCCCC/C=C/C=C/C=C/C=C/C(=O)O
- CoA (MNXM727276; chebi:57287), C21H32N7O16P3S, charge -4, SMILES CC(C)(COP(=O)([O-])OP(=O)([O-])OC[C@H]1O[C@@H](N2C=NC3=C2N=CN=C3N)[C@H](O)[C@@H]1OP(=O)([O-])[O-])[C@@H](O)C(=O)NCCC(=O)NCCS

The same reaction in each source database:
- BiGG HMR_0418 (Palmitoyl Coenzyme A Hydrolase): Coenzyme A + H+ + Tetracosatetraenoic acid n-6 = H2O H2O + Tetracosatetraenoyl coenzyme A
